Reaction: NADP+ + Estradiol-17alpha 3-D-glucuronoside <-> H+ + NADPH + Estrone glucuronide (SABIO-RK)

Oryctolagus cuniculus: With NAD(+) or NADP(+) as acceptor (EC 1.1.1). Source: Properties of the multiple forms of the soluble 17alpha-hydroxy steroid dehydrogenase of rabbit liver (PMID 849262).
  - NADP+ + Estradiol-17alpha 3-D-glucuronoside => Estrone glucuronide + NADPH + H+; tissue liver; rate law Michaelis-Menten; pH 9.5, 37 °C; Vmax 8.333e-08 mol s^-1 g^-1, concentration(NADP+) 0.00016 M, Km(Estradiol-17alpha 3-D-glucuronoside) 4.7e-06 M, concentration(Estradiol-17alpha 3-D-glucuronoside) 3e-07 to 3e-06 M
  - NADP+ + Estradiol-17alpha 3-D-glucuronoside => Estrone glucuronide + H+ + NADPH; tissue liver; rate law Michaelis-Menten; pH 9.5, 37 °C; concentration(NADP+) 0.00016 M, Vmax 5e-08 mol s^-1 g^-1, concentration(Estradiol-17alpha 3-D-glucuronoside) 3e-07 to 3e-06 M, Km(Estradiol-17alpha 3-D-glucuronoside) 1e-06 M
  - NADP+ + Estradiol-17alpha 3-D-glucuronoside => NADPH + Estrone glucuronide + H+; tissue liver; rate law Michaelis-Menten; pH 9.5, 37 °C; Vmax 3e-06 mol s^-1 g^-1, Km(Estradiol-17alpha 3-D-glucuronoside) 5.1e-06 M, concentration(Estradiol-17alpha 3-D-glucuronoside) 3e-07 to 3e-06 M, concentration(NADP+) 0.00016 M
  - NADP+ + Estradiol-17alpha 3-D-glucuronoside => Estrone glucuronide + H+ + NADPH; tissue liver; rate law Michaelis-Menten; pH 9.5, 37 °C; Vmax 7.833e-07 mol s^-1 g^-1, concentration(Estradiol-17alpha 3-D-glucuronoside) 3e-07 to 3e-06 M, Km(Estradiol-17alpha 3-D-glucuronoside) 3.6e-06 M, concentration(NADP+) 0.00016 M
  - Estradiol-17alpha 3-D-glucuronoside + NADP+ => H+ + Estrone glucuronide + NADPH; tissue liver; rate law Michaelis-Menten; pH 9.5, 37 °C; Km(Estradiol-17alpha 3-D-glucuronoside) 2.7e-06 M, concentration(NADP+) 0.00016 M, concentration(Estradiol-17alpha 3-D-glucuronoside) 3e-07 to 3e-06 M, Vmax 1.5e-07 mol s^-1 g^-1
  - NADP+ + Estradiol-17alpha 3-D-glucuronoside => Estrone glucuronide + H+ + NADPH; tissue liver; rate law Michaelis-Menten; pH 9.5, 37 °C; concentration(NADP+) 0.00016 M, concentration(Estradiol-17alpha 3-D-glucuronoside) 3e-07 to 3e-06 M, Vmax 1e-07 mol s^-1 g^-1, Km(Estradiol-17alpha 3-D-glucuronoside) 1e-06 M